Polypeptide chain elongation in Mycobacterium leprae (strain TN)

Class: Protein biosynthesis

Member: Elongation factor P, gene efp (ML0522), UniProt Q9CCS0
  Location: Cytoplasm
  Function: Involved in peptide bond synthesis. Stimulates efficient translation and peptide-bond synthesis on native or reconstituted 70S ribosomes in vitro. Probably functions indirectly by altering the affinity of the ribosome for aminoacyl-tRNA, thus increasing their reactivity as acceptors for peptidyl transferase.
  Evidence for the pathway: by sequence model
